Regulon: FMN regulon
Species: Clostridium novyi NT
Database: RegPrecise 3
Biological process: Riboflavin biosynthesis
Effector: Flavin mononucleotide
Regulator family: RF00050
Regulog: FMN - Clostridiaceae
Regulator type: RNA regulatory element
Size: 5 genes in 2 operons
Method: comparative genomics reconstruction; positions are relative to the first gene's start codon

Regulated operons:
- ribD-ribE-ribBA-ribH. Element: TTTAATCCTTCAGGG... at -387 (score 113.4). Genes: ribD (NT01CX_0715): Diaminohydroxyphosphoribosylaminopyrimidine deaminase (EC 3.5.4.26) / 5-amino-6-(5-phosphoribosylamino)uracil reductase (EC 1.1.1.193); ribE (NT01CX_0714): Riboflavin synthase alpha chain (EC 2.5.1.9); ribBA (NT01CX_0713): 3,4-dihydroxy-2-butanone 4-phosphate synthase / GTP cyclohydrolase II (EC 3.5.4.25); ribH (NT01CX_0712): 6,7-dimethyl-8-ribityllumazine synthase (EC 2.5.1.9).
- ribU. Element: ATAGTATCTTCAGGG... at -229 (score 124.7). Genes: ribU (NT01CX_0505): Substrate-specific component RibU of riboflavin ECF transporter.
